Caption: a | Schematic depicting signal attenuation. Ligand-induced activation of receptor tyrosine kinases (RTKs) or G protein-coupled receptors (GPCRs) promotes signalling from the plasma membrane by the receptor-mediated recruitment of signalling effectors to phosphorylated RTKs, or the activation of G proteins associated with GPCRs when the Gα subunit is bound to GTP (step 1). GPCR signalling can be mediated both by the GTP-bound Gα subunit (as depicted) and by the Gβ–Gγ subcomplex. Receptor recruitment into coated pits (step 2) and clathrin-dependent endocytosis (step 3) attenuate signalling by separating the receptors from plasma membrane-delimited substrates and/or mediators. Some receptors traffic to lysosomes after endocytosis, which results in their downregulation by proteolysis and further attenuates signalling (step 4). b | Schematic depicting signal desensitization, re-sensitization and pathway switching. The ability of some GPCRs to activate trimeric G proteins (signal 1; step 1) is attenuated before endocytosis by receptor phosphorylation and β-arrestin binding (step 2). Such desensitized receptor–β-arrestin complexes concentrate into clathrin-coated pits (step 3) and are endocytosed into acidic (H+) endosomes (step 4), which promotes various events that may include (depending on the receptor and cell type) ligand dissociation or destruction, dissociation of β-arrestin and phosphatase-catalysed dephosphorylation (step 5). Recycling (step 6) restores the receptors to the cell surface, re-sensitizing the cell for another round of signalling. In some cases GPCR recycling inserts receptors into a different G protein-containing environment (step 7), which produces a `switch' in signalling specificity following subsequent receptor activation (signal 2; step 8).
Paper: Endocytosis and signalling: intertwining molecular networks. Alexander Sorkin, et al. Nat Rev Mol Cell Biol. ;10(9):609-622. PMC2895425, F1
Pathway figure: Endocytosis and signalling: intertwining molecular networks
